megalomicin A biosynthesis

Organisms with evidence: Saccharopolyspora erythraea NRRL 2338, Micromonospora megalomicea
Source: MetaCyc
The source copy stores no step order; order and directions below are inferred from shared metabolites.

Reactions in order:
1. erythromycin D + oxygen + NADPH + H+ => erythromycin C + H2O + NADP+ (EC 1.14.13.154; RXN-12925)
   enzyme: erythromycin D C-12 hydroxylase, gene not recorded
   enzyme: erythromycin D C-12 monooxygenase [Saccharopolyspora erythraea], encoded by eryK (SACE_0713); cofactors: heme b
   enzyme: erythromycin D C-12 monooxygenase [Micromonospora megalomicea], encoded by megK
2. erythromycin C + dTDP-L-megosamine => megalomicin A + dTDP + H+ (EC 2.4.1.-; RXN-13661)
   enzyme: dTDP-L-megosamine:erythromycin C L-megosaminyltransferase [Micromonospora megalomicea], encoded by megDI (Q9F839)

Genes (3): eryK, megK, megDI

Identifier: PWY-7109
Synonyms: megalomycin A biosynthesis
Pathway class: Macrolide Antibiotic Biosynthesis
Part of: superpathway of megalomicin A biosynthesis
Expected taxonomic range: Bacteria
